MNXR107637: 3-oxo-5beta-steroid:(acceptor) delta4-oxidoreductase

Reaction: Reduced acceptor (MNXM1102419) + 3-Oxo-Delta4-steroid (MNXM735200) = 3-Oxo-5beta-steroid (MNXM725953) + Acceptor (MNXM8975)
Not balanced or not checked.
EC numbers: 1.3.99.6 (3-oxo-5beta-steroid 4-dehydrogenase)

The same reaction in each source database:
- KEGG R02642 (3-oxo-5beta-steroid:(acceptor) delta4-oxidoreductase): 3-Oxo-5beta-steroid + Acceptor <=> 3-Oxo-Delta4-steroid + Reduced acceptor
